A glycan

## Properties
* Mass: 836.8
* Composition: (Gal)1 (GalNAc)1 (Glc)1 (Neu5Ac)1

This glycan is GM2 analog.
KEGG glycan G02267
Also called: (Gal)1 (GalNAc)1 (Glc)1 (Neu5Ac)1
